MNXR102229: Orotate transport via proton symport (2 H) (periplasm)

Reaction: 2 PMF [side 1] + orotate [side 1] = 2 PMF [side 2] + orotate [side 2]
Mass and charge balanced. Transport between compartments.
Compounds:
- PMF (MNXM01; mnx:PMF), H, charge 1, SMILES [H+]
- orotate (MNXM235; chebi:30839), C5H3N2O4, charge -1, SMILES O=C1C=C(C(=O)[O-])NC(=O)N1

The same reaction in each source database:
- BiGG OROTt2_2pp (Orotate transport via proton symport (2 H) (periplasm)): 2 H+ [cytosol] + Orotate C5H3N2O4 [cytosol] = 2 H+ [periplasm] + Orotate C5H3N2O4 [periplasm]
- MetaCyc TRANS-RXN-121C (orotate:proton symport): 2 H+ [outside] + orotate [outside] <=> 2 H+ [inside] + orotate [inside]
- Rhea 29347: orotate(in) + 2 H(+)(in) = orotate(out) + 2 H(+)(out)
- ModelSEED rxn09049 (TRANS-RXN-121C.cp; Orotate transport via proton symport (2 H); orotate:proton symport): 2 H+ [outside] + Orotate [outside] = 2 H+ [inside] + Orotate [inside]
